Pathway figure: CYP17 inhibitors for prostate cancer therapy
Paper: CYP17 inhibitors for prostate cancer therapy. Tadas S. Vasaitis, et al. J Steroid Biochem Mol Biol. ;125(1-2):23-31. PMC3047603, F1
Automatic matches of the figure's words to Homo sapiens gene names (unchecked): INHBB, GNRH1, CGA, LHB, INHA, INHBA, FSHB, CRH, POMC

Caption: The growth and development of the normal prostate requires a functioning androgen signaling pathway, which is regulated by the hypothalamic–pituitary–adrenal/gonadal axis. Androgens [testosterone (T), androstenedione (AD), dehydroepiandrosterone (DHEA)] and other steroids are synthesized in the testes or adrenal glands and released into the circulation in response to specific hormonal signals [follicle stimulating hormone (FSH), gonadotropin releasing hormone (GnRH), luteinizing hormone (LH), luteinizing hormone releasing hormone (LHRH)]. Testosterone is transported by steroid hormone binding globulin (SHBG) to the prostate, where it is predominantly converted by 5α-reductase to its more active metabolite, 5α-dihydrotestosterone (DHT). The adrenals are stimulated to produce AD and DHEA by adrenocorticotropic hormone, released by the pituitary.
